ACBP4, acyl-CoA binding protein 4 (Arabidopsis thaliana)

Lipid-related gene in the LIPID MAPS Proteome Database (LMP009778). Gene ID 819707. UniProt Q9MA55.

Synonyms: acyl-CoA binding protein 4; F22F7.13; F22F7_13
Alternate names: acyl-CoA binding protein 4
Summary: Acyl-CoA binding protein with high affinity for oleoyl-CoA. Expressed in all plant organs. Involved in fatty acid transport.
Function: Binds medium- and long-chain acyl-CoA esters with very high affinity. Can interact in vitro with oleoyl-CoA, barely with palmitoyl-CoA, but not with arachidonyl-CoA. May function as an intracellular carrier of acyl-CoA esters. Plays a role in the biosynthesis of membrane lipids including galactolipids and phospholipids. {ECO:0000269 PubMed:15604682, ECO:0000269 PubMed:18773301}.
Induction: By 1-aminocyclopropane-1-carboxylic acid (ACC, ethylene precursor), methyl jasmonate (MeJA), and Botrytis cinerea. Up- regulated in the light and down-regulated in constant darkness. {ECO:0000269 PubMed:18836139}.
Similarity: Belongs to the ACBP family. {ECO:0000305}.
Similarity: Contains 1 ACB (acyl-CoA-binding) domain. {ECO:0000255 PROSITE-ProRule:PRU00573}.
Similarity: Contains 6 Kelch repeats. {ECO:0000305}.
Subcellular Location: Cytoplasm {ECO:0000269 PubMed:18773301, ECO:0000269 PubMed:18836139}. Note=Also to the periphery of the nucleus.
Subunit: Interacts with RAP2-3/EBP, an ethylene-responsive element binding protein. {ECO:0000269 PubMed:18836139}.
Tissue Specificity: Mostly expressed in roots, stems, and leaves, and, to a lower extent, in flowers and siliques. {ECO:0000269 PubMed:15604682, ECO:0000269 PubMed:18836139}.
GO function: fatty-acyl-CoA binding (IDA); lipid binding (IEA)
GO process: lipid transport (IDA); response to ethylene (IEP); response to jasmonic acid (IEP); response to light stimulus (TAS); transport (IEA)
GO component: cytoplasm (IDA); cytosol (IDA); nucleus (IDA)
Domains: Acyl-CoA-binding protein, ACBP; FERM/acyl-CoA-binding protein, 3-helical bundle; Kelch repeat type 2; Kelch-type beta propeller